Kinetic measurements of one enzymatic reaction
Rhodococcus erythropolis: 3-oxosteroid 1-dehydrogenase (EC 1.3.99.4), kstD2 (Q8RLT5). Source: 3-Keto-5alpha-steroid Delta(1)-dehydrogenase from Rhodococcus erythropolis SQ1 and its orthologue in Mycobacterium tuberculosis H37Rv are highly specific enzymes that function in cholesterol catabolism (PMID 18031290).
  forward direction; cofactor FAD; rate law Michaelis-Menten; recombinant; pH 7.4, 30 °C; Km(Cortisol) 6.4e-05 ± 5e-06 M, concentration(2,6-Dichloroindophenol) 8e-05 M
Rhodococcus erythropolis: 3-oxosteroid 1-dehydrogenase (EC 1.3.99.4), kstD1 (Q9RA02). Source: 3-Keto-5alpha-steroid Delta(1)-dehydrogenase from Rhodococcus erythropolis SQ1 and its orthologue in Mycobacterium tuberculosis H37Rv are highly specific enzymes that function in cholesterol catabolism (PMID 18031290).
  forward direction; cofactor FAD; rate law Michaelis-Menten; recombinant; pH 7.4, 30 °C; concentration(2,6-Dichloroindophenol) 8e-05 M, Km(Cortisol) 0.000557 ± 0.00012 M

Reaction: 2,6-Dichloroindophenol + Cortisol <-> Reduced 2,6-dichlorophenolindophenol + 11beta,17,21-Trihydroxypregn-1,4-diene-3,20-dione (SABIO-RK)